IBD2 (SGD:S000005108)
Organism: Saccharomyces cerevisiae S288C
Type: Gene Ontology causal activity model

Annotated activities:
- IBD2 has no recorded molecular function [GO_REF:0000015]
- IBD2 acts in mitotic spindle assembly checkpoint signaling [PMID 12072457]
Other statements:
- IBD2 (located in nucleus) [PMID 12072457]